Organism: Fusobacterium nucleatum subsp. nucleatum (strain ATCC 25586 / DSM 15643 / BCRC 10681 / CIP 101130 / JCM 8532 / KCTC 2640 / LMG 13131 / VPI 4355)

Sub-pathway: phosphatidylethanolamine from CDP-diacylglycerol
Step 2 of 2: Phosphatidylserine decarboxylase proenzyme, gene psd (FN0347), UniProt Q8RGF2, EC 4.1.1.65
  a 1,2-diacyl-sn-glycero-3-phospho-L-serine + H(+) = a 1,2-diacyl-sn-glycero-3-phosphoethanolamine + CO2 [RHEA:20828]
  Cofactors: pyruvate
  Location: Cell membrane; Peripheral membrane protein
  Function: Catalyzes the formation of phosphatidylethanolamine (PtdEtn) from phosphatidylserine (PtdSer).
  Evidence for the pathway: by sequence model

Pathway: phosphatidylethanolamine biosynthesis (phospholipid metabolism) in Fusobacterium nucleatum subsp. nucleatum (strain ATCC 25586 / DSM 15643 / BCRC 10681 / CIP 101130 / JCM 8532 / KCTC 2640 / LMG 13131 / VPI 4355).
